MNXR108403: NADH:asparagusate oxidoreductase

Reaction: NADH (MNXM10) + H(+) (MNXM1) + asparagusate (MNXM3917) = 3-sulfanyl-2-(sulfanylmethyl)propanoate (MNXM3847) + NAD(+) (MNXM8)
Mass and charge balanced.
Compounds:
- NADH (MNXM10; chebi:57945), C21H27N7O14P2, charge -2, SMILES NC(=O)C1=CN([C@@H]2O[C@H](COP(=O)([O-])OP(=O)([O-])OC[C@H]3O[C@@H](N4C=NC5=C4N=CN=C5N)[C@H](O)[C@@H]3O)[C@@H](O)[C@H]2O)C=CC1
- H(+) (MNXM1; mnx:PROTON), H, charge 1, SMILES [H+]
- asparagusate (MNXM3917; chebi:13862), C4H5O2S2, charge -1, SMILES O=C([O-])C1CSSC1
- 3-sulfanyl-2-(sulfanylmethyl)propanoate (MNXM3847; chebi:58322), C4H7O2S2, charge -1, SMILES O=C([O-])C(CS)CS
- NAD(+) (MNXM8; chebi:57540), C21H26N7O14P2, charge -1, SMILES NC(=O)C1=CC=C[N+]([C@@H]2O[C@H](COP(=O)([O-])OP(=O)([O-])OC[C@H]3O[C@@H](N4C=NC5=C4N=CN=C5N)[C@H](O)[C@@H]3O)[C@@H](O)[C@H]2O)=C1
EC numbers: 1.8.1.11 (asparagusate reductase)

The same reaction in each source database:
- KEGG R03761 (NADH:asparagusate oxidoreductase): Asparagusate + NADH + H+ <=> 3-Sulfanyl-2-(sulfanylmethyl)propanoate + NAD+
- MetaCyc ASPARAGUSATE-REDUCTASE-NADH-RXN: 3-sulfanyl-2-(sulfanylmethyl)propanoate + NAD+ = H+ + asparagusate + NADH
- Rhea 14881: 3-sulfanyl-2-(sulfanylmethyl)propanoate + NAD(+) = asparagusate + NADH + H(+)
- ModelSEED rxn02668 (NADH:asparagusate oxidoreductase; 3-mercapto-2-mercaptomethylpropanoate:NAD+ oxidoreductase; NADH2:asparagusate oxidoreductase; R03761; asparagusate dehydrogenase; asparagusate reductase; asparagusate reductase (NADH2); asparagusic dehydrogenase): NADH + H+ + Asparagusate = NAD + 3-Mercapto-2-mercaptomethylpropanoate
